# carboxyguanidine deiminase
KEGG ortholog K28692
Symbol: cgdA
EC: 3.5.1.140

Reactions catalysed:
  Carboxyguanidine + H2O <=> Urea-1-carboxylate + Ammonia (R13628)

Pathways:
  Atrazine degradation (map00791)
  Microbial metabolism in diverse environments (map01120)

Functional classification:
  Enzymes > 3. Hydrolases > 3.5  Acting on carbon-nitrogen bonds, other than peptide bonds > 3.5.1  In linear amides > 3.5.1.140  carboxyguanidine deiminase

Cross-references:
  COG: COG3665

References:
  Schneider NO et al. Solving the Conundrum: Widespread Proteins Annotated for Urea Metabolism in Bacteria Are Carboxyguanidine Deiminases Mediating Nitrogen Assimilation from Guanidine. Biochemistry 59:3258-3270 (2020) doi:10.1021/acs.biochem.0c00537
